MNXR204887: reaction in the MetaNetX namespace

Reaction: adenosine 3',5'-bisphosphate + Digalactosylceramidesulfate = 3'-phosphoadenylyl sulfate + Galabiosylceramide (d18:1/9Z-18:1)
Not balanced or not checked.

The same reaction in each source database:
- VMH GAL3ST12: Digalactosylceramide + Phosphoadenosine phosphosulfate => h + Digalactosylceramidesulfate + adenosine 3,5-bismonophosphate(4-)
